EC 2.1.1.2: guanidinoacetate N-methyltransferase

Class: Transferases (EC 2.-.-.-) > Transferring one-carbon groups (EC 2.1.-.-) > Methyltransferases (EC 2.1.1.-)
Reaction catalysed:
- guanidinoacetate + S-adenosyl-L-methionine = creatine + S-adenosyl-L-homocysteine + H(+)
Rhea reactions: guanidinoacetate + S-adenosyl-L-methionine = creatine + S-adenosyl-L-homocysteine + H(+) (RHEA:10656)
Pathways recorded on its proteins:
- Amine and polyamine biosynthesis; creatine biosynthesis; creatine from L-arginine and glycine (8)

Swiss-Prot proteins (8 in 7 organisms):
- Bos taurus (Bovine): GAMT (Q2TBQ3)
- Danio rerio (Zebrafish) (Brachydanio rerio): gamt (Q71N41)
- Homo sapiens (Human): GAMT (Q14353)
- Mus musculus (Mouse): Gamt (O35969)
- Rattus norvegicus (Rat): Gamt (P10868)
- Xenopus laevis (African clawed frog): gamt-a (Q7ZXG7), gamt-b (Q5HZ68)
- Xenopus tropicalis (Western clawed frog) (Silurana tropicalis): gamt (Q6PBF6)
